Target: SRM
Organism: Homo sapiens
Identifier: P19623
Protein name: Spermidine synthase

Regulation collected from pathway and interaction resources:
MYC (Myc proto-oncogene protein) induces transcription of SRM [DoRothEA-A, ENCODE-proximal, ExTRI, HTRI, HTRIdb, RegNetwork, TFactS, TRED, DoRothEA confidence A; PMID 11085504, 11983916, 12695333, 14519204, 20103729]
AR (Androgen receptor) regulates transcription of SRM [HTRIdb; PMID 20610535]
SMARCA4 (SWI/SNF-related matrix-associated actin-dependent regulator of chromatin subfamily A member 4) regulates transcription of SRM [PAZAR; PMID 19505939]
hsa-miR-1908-3p targets the mRNA of SRM [miRTarBase; PMID 32558033]
Binding partners, no direction known: SRM [HINT, HuRI, IntAct; PMID 17585781, 21898642, 29892012, 31515488, 32296183]

Intercellular roles and location: intracellular